# Homeobox protein Meis1 (gene MEIS1, UniProt O00470, HMDBP08149, locus 2p14)

Organism: Homo sapiens
Location: Nucleus
General function: Involved in sequence-specific DNA binding transcription factor activity
Specific function: Acts as a transcriptional regulator of PAX6. Acts as a transcriptional activator of PF4 in complex with PBX1 or PBX2. Required for hematopoiesis, megakaryocyte lineage development and vascular patterning. May function as a cofactor for HOXA7 and HOXA9 in the induction of myeloid leukemias
Domains: Homeobox (PF00046)

## Associated metabolites
Cyclic AMP

## Gene Ontology
Function: sequence-specific dna binding; sequence-specific dna binding transcription factor activity; binding; nucleic acid binding; dna binding
Process: regulation of transcription; biological regulation; regulation of biological process; regulation of metabolic process; regulation of macromolecule metabolic process; regulation of gene expression; regulation of transcription, dna-dependent

## References
PMID 15815621, PMID 15489334, PMID 9226379, PMID 12609849, PMID 19620614